Reaction: Acceptor + 3-Indolepropionyl-CoA <-> Reduced acceptor + 2,3-Dehydroacyl-CoA (SABIO-RK)